MNXR160388: Transport of 1-Eicosatrienoylglycerophosphocholine (Delta 11, 14, 17)

Reaction: H(+) [side 1] + ADP [side 1] + 1-Eicosatrienoylglycerophosphocholine (Delta 11, 14, 17) [side 2] + phosphate [side 1] = ATP [side 1] + 1-Eicosatrienoylglycerophosphocholine (Delta 11, 14, 17) [side 1] + H2O [side 1]
Mass and charge balanced. Transport between compartments.

The same reaction in each source database:
- BiGG PCHOLET_HSABCt (Transport of 1-Eicosatrienoylglycerophosphocholine (Delta 11, 14, 17)): ADP C10H12N5O10P2 [cytosol] + H+ [cytosol] + Phosphate [cytosol] + 1-Eicosatrienoylglycerophosphocholine (Delta 11, 14, 17) [extracellular] = ATP C10H12N5O13P3 [cytosol] + H2O H2O [cytosol] + 1-Eicosatrienoylglycerophosphocholine (Delta 11, 14, 17) [cytosol]
